Biotin biosynthesis in Shewanella sp. (strain MR-4)

Class: Cofactor biosynthesis

Sub-pathway: biotin from 7,8-diaminononanoate
Step 2 of 2: Biotin synthase, gene bioB (Shewmr4_2359), UniProt Q0HHN7, EC 2.8.1.6
  (4R,5S)-dethiobiotin + (sulfur carrier)-SH + 2 reduced [2Fe-2S]-[ferredoxin] + 2 S-adenosyl-L-methionine = (sulfur carrier)-H + biotin + 2 5'-deoxyadenosine + 2 L-methionine + 2 oxidized [2Fe-2S]-[ferredoxin] [RHEA:22060]
  Cofactors: [4Fe-4S] cluster, [2Fe-2S] cluster
  Evidence for the pathway: by sequence model
